MNXR147819: R02780

Reaction: alpha,alpha-trehalose (MNXM1364185) + Protein N(pi)-phospho-L-histidine (MNXM90093) = 2 H(+) (MNXM1) + Protein histidine (MNXM3704) + alpha,alpha-trehalose 6-phosphate (MNXM448)
Mass and charge balanced.
EC numbers: 2.7.1.201 (protein-N(pi)-phosphohistidine--trehalose phosphotransferase); 2.7.1.69 (Transferred entry: 2.7.1.191, 2.7.1.192, 2.7.1.193, 2.7.1.194, 2.7.1.195, 2.7.1.196, 2.7.1.197, 2.7.1.198, 2.7.1.199, 2.7.1.200, 2.7.1.201, 2.7.1.202, 2.7.1.203, 2.7.1.204, 2.7.1.205, 2.7.1.206, 2.7.1.207 and 2.7.1.208)

The same reaction in each source database:
- KEGG R02780: alpha,alpha-Trehalose + Protein N(pi)-phospho-L-histidine <=> alpha,alpha'-Trehalose 6-phosphate + Protein histidine
- KEGG R06229: Trehalose + Protein N(pi)-phospho-L-histidine <=> Trehalose 6-phosphate + Protein histidine
- ModelSEED rxn11965 (R02780): TRHL + Protein N-pros-phosphohistidine = Trehalose 6-phosphate + Protein histidine
